H16_A0970 regulon
Ralstonia pickettii 12J, RegPrecise 3

Regulator family: GntR/MocR
Regulator locus tag: Rpic_0528
Regulog: H16_A0970 - Ralstonia
Regulator type: Transcription factor
Size: 1 genes in 1 operons
Method: comparative genomics reconstruction; positions are relative to the first gene's start codon

Regulated operons:
- RSc0598. Site: ACAGATACAGACGA-(11)-ACCGCAACAGATTG-(10)-ATGCCTGTTGCGCC-(10)-AGTTCTGTGTCTGT at -136 (score 19.5). Genes: RSc0598 (Rpic_0527): hypothetical protein.
